L-histidine biosynthesis in Burkholderia mallei (strain SAVP1)

Class: Amino-acid biosynthesis

Sub-pathway: L-histidine from 5-phospho-alpha-D-ribose 1-diphosphate
Step 1 of 9: ATP phosphoribosyltransferase, gene hisG (BMASAVP1_A3238), UniProt A1V8G8, EC 2.4.2.17
  1-(5-phospho-beta-D-ribosyl)-ATP + diphosphate = 5-phospho-alpha-D-ribose 1-diphosphate + ATP [RHEA:18473]
  Location: Cytoplasm
  Function: Catalyzes the condensation of ATP and 5-phosphoribose 1-diphosphate to form N'-(5'-phosphoribosyl)-ATP (PR-ATP). Has a crucial role in the pathway because the rate of histidine biosynthesis seems to be controlled primarily by regulation of HisG enzymatic activity.
  Evidence for the pathway: by sequence model
Step 1 of 9: ATP phosphoribosyltransferase regulatory subunit, gene hisZ (BMASAVP1_A1824), UniProt A1V4J0
  Location: Cytoplasm
  Function: Required for the first step of histidine biosynthesis. May allow the feedback regulation of ATP phosphoribosyltransferase activity by histidine.
  Evidence for the pathway: by sequence model
Step 2 of 9: Phosphoribosyl-ATP pyrophosphatase, gene hisE (BMASAVP1_A3247), UniProt A1V8H7, EC 3.6.1.31
  1-(5-phospho-beta-D-ribosyl)-ATP + H2O = 1-(5-phospho-beta-D-ribosyl)-5'-AMP + diphosphate + H(+) [RHEA:22828]
  Location: Cytoplasm
  Evidence for the pathway: by sequence model
Step 3 of 9: Phosphoribosyl-AMP cyclohydrolase, gene hisI (BMASAVP1_A3246), UniProt A1V8H6, EC 3.5.4.19
  1-(5-phospho-beta-D-ribosyl)-5'-AMP + H2O = 1-(5-phospho-beta-D-ribosyl)-5-[(5-phospho-beta-D-ribosylamino)methylideneamino]imidazole-4-carboxamide [RHEA:20049]
  Cofactors: Mg(2+), Zn(2+)
  Location: Cytoplasm
  Function: Catalyzes the hydrolysis of the adenine ring of phosphoribosyl-AMP.
  Evidence for the pathway: by sequence model
Step 4 of 9: 1-(5-phosphoribosyl)-5-[(5-phosphoribosylamino)methylideneamino] imidazole-4-carboxamide isomerase, gene hisA (BMASAVP1_A3244), UniProt A1V8H4, EC 5.3.1.16
  1-(5-phospho-beta-D-ribosyl)-5-[(5-phospho-beta-D-ribosylamino)methylideneamino]imidazole-4-carboxamide = 5-[(5-phospho-1-deoxy-D-ribulos-1-ylimino)methylamino]-1-(5-phospho-beta-D-ribosyl)imidazole-4-carboxamide [RHEA:15469]
  Location: Cytoplasm
  Evidence for the pathway: by sequence model
Step 5 of 9: Imidazole glycerol phosphate synthase subunit HisF, gene hisF (BMASAVP1_A3245), UniProt A1V8H5, EC 4.3.2.10
  5-[(5-phospho-1-deoxy-D-ribulos-1-ylimino)methylamino]-1-(5-phospho-beta-D-ribosyl)imidazole-4-carboxamide + L-glutamine = D-erythro-1-(imidazol-4-yl)glycerol 3-phosphate + 5-amino-1-(5-phospho-beta-D-ribosyl)imidazole-4-carboxamide + L-glutamate + H(+) [RHEA:24793]
  Location: Cytoplasm
  Function: IGPS catalyzes the conversion of PRFAR and glutamine to IGP, AICAR and glutamate. The HisF subunit catalyzes the cyclization activity that produces IGP and AICAR from PRFAR using the ammonia provided by the HisH subunit.
  Evidence for the pathway: by sequence model
Step 6 of 9: Imidazoleglycerol-phosphate dehydratase, gene hisB (BMASAVP1_A3241), UniProt A1V8H1, EC 4.2.1.19
  D-erythro-1-(imidazol-4-yl)glycerol 3-phosphate = 3-(imidazol-4-yl)-2-oxopropyl phosphate + H2O [RHEA:11040]
  Location: Cytoplasm
  Evidence for the pathway: by sequence model
